Tetrahydrofolate interconversion in Solidesulfovibrio magneticus (strain ATCC 700980 / DSM 13731 / RS-1) (Desulfovibrio magneticus)

Class: One-carbon metabolism

Member: Bifunctional protein FolD, gene folD (DMR_11650), UniProt C4XLR8, EC 1.5.1.5, 3.5.4.9
  (6R)-5,10-methylene-5,6,7,8-tetrahydrofolate + NADP(+) = (6R)-5,10-methenyltetrahydrofolate + NADPH [RHEA:22812]
  (6R)-5,10-methenyltetrahydrofolate + H2O = (6R)-10-formyltetrahydrofolate + H(+) [RHEA:23700]
  Evidence for the pathway: by sequence model
